MNXR181517: alcohol dehydrogenase [NAD(P)+]

Reaction: NADH + (S)-(-)-citronellal = (S)-linalool + NAD(+)
Not balanced or not checked.
EC numbers: 1.1.1.71 (alcohol dehydrogenase [NAD(P)(+)])

The same reaction in each source database:
- ModelSEED rxn36191 (alcohol dehydrogenase [NAD(P)+]; ALCOHOL-DEHYDROGENASE-NADP+-RXN.c.metaexp.CPD-7986_CPD-8997_NAD_NADH; alcohol dehydrogenase [NAD(P)]; alcohol:NAD(P)+ oxidoreductase; aldehyde reductase (NADPH/NADH); retinal reductase): NAD + H+ + (+)-Linalool = NADH + (S)-(-)-Citronellal
